Text mining of the figure suggests these Mus musculus genes: ac, Pdk1, Bdnf

Caption: The possible intracellular route of TDZ in human astrocytes. Schematic overview of the possible TDZ/ERK/AKT/JNK signalling pathways in our experimental model is depicted. In astrocytes, the 5-HT1AR is coupled to Gαi/o proteins []; its activation by TDZ decreases ERK phosphorylation via Gαi/o protein ([a]) [, ], and increases AKT phosphorylation ([b]) [, ]. The PI3K/AKT pathway may contribute to deregulate JNK. Moreover, AKT phosphorylates GSK3, blocking in turn its activity, leading to alteration of astrocyte metabolism ([c]) [, ]. TDZ enhances CREB and BDNF transcription via a PI3K/AKT pathway ([d]). 5-HT2A/CRs may couple to Gαq proteins []; TDZ, showing an antagonistic activity on 5HT2A/CRs, may reduce ERK activation ([e]). TDZ antagonizes α-ARs ([f]), contributing to reduce JNK phosphorylation. Abbreviations: AC: adenylyl cyclase; cAMP: cyclic adenosine monophosphate; PKA: protein kinase A; PKC: protein kinase C; CREB: cAMP response element-binding protein; BDNF: brain-derived nerve factor; ERK: extracellular signal-regulated kinase; PI3K: phosphatidylinositol-4,5-bisphosphate 3-kinase; GSK3: glycogen synthase kinase 3; PDK1: 3-phosphoinositide dependent protein kinase-1; JNKs: c-Jun N-terminal kinases; PLC: Phospholipase C; PIP2: phosphatidylinositol 4,5-bisphosphate; IP3: inositol trisphosphate; DAG: diacyl-glycerol
Paper: Trazodone regulates neurotrophic/growth factors, mitogen-activated protein kinases and lactate release in human primary astrocytes. Simona Daniele, et al. J Neuroinflammation. 2015;12:225. PMC4666178, F14
Pathway figure: Possible intracellular route of TDZ in human astrocytes
